foxf2b (ZFIN:ZDB-GENE-041001-130)
GO-CAM causal activity model. Organism: Danio rerio.

Annotated activities:
- foxf2b acts causally upstream of or within vascular associated smooth muscle cell development [PMID 27068588]
- foxf2b acts causally upstream of or within pericyte cell differentiation [PMID 27068588]